Nabumetone
organism not stated, Comparative Toxicogenomics Database, MeSH D000077430

Nabumetone results in decreased activity of protein:
- PTGS2 (PMID 16019514)
